Organism: Colletotrichum incanum (Soybean anthracnose fungus)

Member: Highly reducing polyketide synthase cimlA, gene cimlA, UniProt A0A162P542, EC 2.3.1.-
  Cofactors: pantetheine 4'-phosphate
  Function: Highly reducing polyketide synthase (HR-PKS); part of the gene cluster that mediates the biosynthesis of fungal polyene macrolides with a 22-membered macrolactone ring (PubMed:32663020). The polyketide chain is assembled by the HR-PKS cimlA, using 10 malonyl-CoA as extension units. The absolute configuration of the cimlA/cimlB product suggests that the KR domain in cimlA reduces beta-ketones to D-configured hydroxy groups. The matured carbon chain is then transferred to cimlB and a final macrocyclization step yields the 22-membered macrolide CIML A (PubMed:32663020). The multifunctional P450 cimlD catalyzes hydroxylation at C-8 and epoxidation at C-6 and C-7 of macrolides CIML A and/or CIML B. The GPI-EPT-like enzyme cimlC introduces phosphocholine to the hydroxy group at C-5 of CIML B and/or CIML C (PubMed:32663020).
  Evidence for the pathway: experimental (PMID:32663020)
Member: Thiohydrolase cimlB, gene cimlB, UniProt A0A161YAH9, EC 3.1.-.-
  Function: Thiohydrolase; part of the gene cluster that mediates the biosynthesis of fungal polyene macrolides with a 22-membered macrolactone ring (PubMed:32663020). The polyketide chain is assembled by the HR-PKS cimlA, using 10 malonyl-CoA as extension units. The absolute configuration of the cimlA/cimlB product suggests that the KR domain in cimlA reduces beta-ketones to D-configured hydroxy groups. The matured carbon chain is then transferred to cimlB and a final macrocyclization step yields the 22-membered macrolide CIML A (PubMed:32663020). The multifunctional P450 cimlD catalyzes hydroxylation at C-8 and epoxidation at C-6 and C-7 of macrolides CIML A and/or CIML B. The GPI-EPT-like enzyme cimlC introduces phosphocholine to the hydroxy group at C-5 of CIML B and/or CIML C (PubMed:32663020).
  Evidence for the pathway: experimental (PMID:32663020)
Member: GPI ethanolamine phosphate transferase-like protein cimlC, gene cimlC, UniProt A0A6V8GY66, EC 2.-.-.-
  Location: Membrane; Multi-pass membrane protein
  Function: Highly reducing polyketide synthase (HR-PKS); part of the gene cluster that mediates the biosynthesis of fungal polyene macrolides with a 22-membered macrolactone ring (PubMed:32663020). Within the pathway, cimlC introduces phosphocholine to the hydroxy group at C-5 of CIML B and/or CIML C (PubMed:32663020). The polyketide chain is assembled by the HR-PKS cimlA and the matured carbon chain is then transferred to cimlB and a final macrocyclization step yields the 22-membered macrolide CIML A. The GPI-EPT-like enzyme cimlC catalyzes hydroxylation at C-8 and epoxidation at C-6 and C-7 of macrolides CIML A and/or CIML B (PubMed:32663020).
  Evidence for the pathway: experimental (PMID:32663020)
Member: Multifunctional cytochrome P450 monooxygenase cimlD, gene cimlD, UniProt A0A162P552, EC 1.-.-.-
  Cofactors: heme
  Location: Membrane; Single-pass membrane protein
  Function: Multifunctional cytochrome P450 monooxygenase; part of the gene cluster that mediates the biosynthesis of fungal polyene macrolides with a 22-membered macrolactone ring (PubMed:32663020). Within the pathway, cimlD catalyzes hydroxylation at C-8 and epoxidation at C-6 and C-7 of macrolides CIML A and/or CIML B (PubMed:32663020). The polyketide chain is assembled by the HR-PKS cimlA and the matured carbon chain is then transferred to cimlB and a final macrocyclization step yields the 22-membered macrolide CIML A. The GPI-EPT-like enzyme cimlC introduces phosphocholine to the hydroxy group at C-5 of CIML B and/or CIML C (PubMed:32663020).
  Evidence for the pathway: experimental (PMID:32663020)

Pathway: Secondary metabolite biosynthesis in Colletotrichum incanum (Soybean anthracnose fungus).
